Compound: Nucleoside 5'-phosphate
KEGG compound C01117

Properties
  Formula: C5H10O7PR

Reactions
  Nucleoside 5'-phosphate + Deoxynucleoside <=> Nucleoside + Deoxynucleoside 5'-phosphate (R02934, EC 2.7.1.77)
  ATP + Nucleoside 5'-phosphate <=> AMP + 5'-Phosphonucleoside 3'-diphosphate (R03258, EC 2.7.6.4)
  3',5'-Cyclic nucleotide + H2O <=> Nucleoside 5'-phosphate (R03259, EC 3.1.4.17)
  NDP + H2O <=> Nucleoside 5'-phosphate + Orthophosphate (R10442, EC 3.6.1.5)
  Nucleoside triphosphate + 2 H2O <=> Nucleoside 5'-phosphate + 2 Orthophosphate (R10443, EC 3.6.1.5)
  Nucleoside 3',5'-bisphosphate + H2O <=> Nucleoside 5'-phosphate + Orthophosphate (R11188, EC 3.1.3.97)

Comment
  Generic compound in reaction hierarchy

Cross-references
  PubChem: 4348
